Motor protein
Organism: Homo sapiens
Source: UniProt keyword, keyword

Members (135):
CENPE, DNAH1, DNAH10, DNAH11, DNAH12, DNAH14, DNAH17, DNAH2, DNAH3, DNAH5, DNAH6, DNAH7, DNAH8, DNAH9, DNAI1, DNAI2, DNAL1, DNAL4, DNALI1, DNM1, DNM2, DNM3, DYNC1H1, DYNC1I1, DYNC1I2, DYNC1LI1, DYNC1LI2, DYNC2H1, DYNC2LI1, DYNLL1, DYNLL2, DYNLRB1, DYNLRB2, DYNLT1, DYNLT2, DYNLT3, KIF11, KIF12, KIF13A, KIF13B, KIF14, KIF15, KIF16B, KIF17, KIF18A, KIF18B, KIF19, KIF1A, KIF1B, KIF1C
KIF20A, KIF20B, KIF21A, KIF21B, KIF22, KIF23, KIF24, KIF25, KIF26A, KIF26B, KIF27, KIF28P, KIF2A, KIF2B, KIF3A, KIF3B, KIF3C, KIF4A, KIF4B, KIF5A, KIF5B, KIF5C, KIF6, KIF7, KIF9, KIFC1, KIFC2, KIFC3, KLC1, KLC2, KLC3, KLC4, MYH1, MYH10, MYH11, MYH13, MYH14, MYH15, MYH2, MYH3, MYH4, MYH6, MYH7, MYH7B, MYH8, MYH9, MYL1, MYL11, MYL12A, MYL12B
MYL2, MYL3, MYL4, MYL5, MYL6, MYL6B, MYL7, MYL9, MYO10, MYO15A, MYO15B, MYO16, MYO18A, MYO18B, MYO19, MYO1A, MYO1B, MYO1C, MYO1D, MYO1E, MYO1F, MYO1G, MYO1H, MYO3A, MYO3B, MYO5A, MYO5B, MYO5C, MYO6, MYO7A, MYO7B, MYO9A, MYO9B, SLC26A5, STARD9